# N1,N5,N10-Tri(hydroxyferuloyl) spermidine + S-Adenosyl-L-methionine <=> N1,N5-Di(hydroxyferuloyl)-N10-sinapoyl spermidine + S-Adenosyl-L-homocysteine
KEGG reaction R08987

Equation:
N1,N5,N10-Tri(hydroxyferuloyl) spermidine + S-Adenosyl-L-methionine <=> N1,N5-Di(hydroxyferuloyl)-N10-sinapoyl spermidine + S-Adenosyl-L-homocysteine

Compounds:
- S-Adenosyl-L-methionine (C00019, C15H22N6O5S)
- S-Adenosyl-L-homocysteine (C00021, C14H20N6O5S)
- N1,N5,N10-Tri(hydroxyferuloyl) spermidine (C18072, C37H43N3O12)
- N1,N5-Di(hydroxyferuloyl)-N10-sinapoyl spermidine (C18073, C38H45N3O12)

Substrate-product pairs:
- S-Adenosyl-L-methionine / S-Adenosyl-L-homocysteine (RC00003)
- N1,N5,N10-Tri(hydroxyferuloyl) spermidine / N1,N5-Di(hydroxyferuloyl)-N10-sinapoyl spermidine (RC00392)

Pathways:
- Phenylpropanoid biosynthesis (map00940)
- Biosynthesis of secondary metabolites (map01110)

Enzymes:
- (EC 2.1.1.-)

Orthologs:
- putative caffeoyl-CoA 3-O-methyltransferase (ATTSM1, K13067): Arabidopsis TSM1
